# RAD50 (RAD50 double strand break repair protein)

Organism: Homo sapiens
Source: PhosphoSitePlus regulatory sites

Modified sites with a known effect (1):
- S635 phosphorylation: KLFDVCGsQDFESDL | function: intracellular localization | process: cell cycle regulation | note: sites of DNA damage, mediates DNA repair | PMID 21757780

Protein type: Adaptor/scaffold; DNA repair, damage; EC 3.6.-.-; Hydrolase
UniProt: Q92878
